Pathway figure: Metabolic pathways based on the identified potential biomarkers
Paper: Plasma Lipid Profile Reveals Plasmalogens as Potential Biomarkers for Colon Cancer Screening. Anna Maria A.P. Fernandes, et al. Metabolites. 2020 Jun;10(6):262. PMC7345851, Figure 4

Caption: Metabolic pathways based on the identified potential biomarkers. (a) Pathway analysis performed using MetaboAnalyst 4.0. (*false discovery rate, FDR < 0.05). (b) Diagram of pathways associated with the lipid biomarkers of colon cancer CC plasma samples. Colored boxes represent an increase (orange and yellow) or decrease (blue) of metabolites when compared to (CTR) subjects. Diacylglycerols (DG), Triacylglycerols (TG), Cytidine Diphosphate-DG (CDP-DG), PUFA: polyunsaturated fatty acids, DPA: docosapentaenoic acid and DHA: docosahexaenoic acid, ARA: arachidonic acid, PS: phosphatidylserine.
